# 8-Hydroxyalanylclavam
KEGG compound C17359

[Properties]
Formula: C8H12N2O5
Exact mass: 216.0746
Mol weight: 216.1913

[Cross-references]
PubChem: 96023712
ChEBI: 81028
NIKKAJI: J2.806.283D
